Amoxicillin
Rattus norvegicus, Comparative Toxicogenomics Database, MeSH D000658

Amoxicillin results in decreased expression of protein:
- Aqp5 (PMID 30031112)

Amoxicillin results in decreased activity of protein:
- Cat (PMID 26429924)

Effects on cell and tissue processes:
- Amoxicillin affects glutamate metabolic process, in Brain (PMID 26429924)
- Amoxicillin results in increased negative regulation of superoxide dismutase activity, in Brain (PMID 26429924)
- Amoxicillin promotes the reaction [OXT protein results in increased positive regulation of uterine smooth muscle contraction], in Uterus (PMID 30031112)
- [Amoxicillin affects serotonin metabolic process] which results in decreased abundance of Serotonin, in Brain (PMID 26429924)
